SEC39 (SGD:S000004432)
Organism: Saccharomyces cerevisiae S288C
Type: Gene Ontology causal activity model

Annotated activities:
- SEC39 acts in retrograde vesicle-mediated transport, Golgi to endoplasmic reticulum [PMID 15958492]
- SEC39 acts in ER-dependent peroxisome organization [PMID 19346454]
- SEC39 acts in vesicle-mediated transport [PMID 15242642]
- SEC39 has no recorded molecular function [GO_REF:0000015]
Other statements:
- SEC39 (located in endoplasmic reticulum membrane) [PMID 15958492]
- SEC39 (located in endoplasmic reticulum) [PMID 14562095]
- SEC39 (located in nuclear envelope) [PMID 15942868]
- SEC39 (part of Dsl1/NZR complex) [PMID 19151722]